(Gal)2 (GlcNAc)5 (LFuc)1 (Man)3
KEGG glycan G11993

[Properties]
* Mass: 1990.8
* Composition: (Gal)2 (GlcNAc)5 (LFuc)1 (Man)3

[Cross-references]
* CCSD
* GlyTouCan: G13583BZ
* JCGGDB: JCGG-STR015786
